PTAFR (platelet-activating factor receptor)
Signalling relations curated in SPIKE. Organism: Homo sapiens.

- Member of: Rhodopsin-delta (family)
- Upstream: PAF activates (+) PTAFR by physical interaction [Marathe 2005, PMID 16115894]